# CD99
Organism: Homo sapiens
Protein name: CD99 antigen

Receptors in cell-cell communication lists:
1. PILRA (Paired immunoglobulin-like type 2 receptor alpha): listed by CellChatDB (via LIANA), CellChatDB v2, CellPhoneDB (via LIANA), CellPhoneDB v5, CellTalkDB, Cellinker (via LIANA), ConnectomeDB2025, ICELLNET v2, LIANA consensus, LRdb, NicheNet v2, connectomeDB2020; CD99 signalling; cell-cell contact; ligand-receptor; plasma membrane; secreted ligand; inferred from the human pair; PMID 18234675
2. PILRB (Paired immunoglobulin-like type 2 receptor beta): listed by CellChatDB v2, Cellinker (via LIANA), LIANA consensus, NicheNet v2, connectomeDB2020; CD99 signalling; cell-cell contact; plasma membrane; secreted ligand; PMID 18234675
3. CD99L2 (CD99 antigen-like protein 2): listed by CellChatDB (via LIANA), CellChatDB v2, LIANA consensus, OmniPath ligrecextra; CD99 signalling; cell-cell contact; KEGG: hsa04514
4. CD81 (CD81 antigen): listed by CellTalkDB, LIANA consensus, NicheNet v2; PMID 21838920
5. CD99 (CD99 antigen): listed by CellChatDB v2, NicheNet v1, NicheNet v2; CD99 signalling; cell-cell contact; KEGG: hsa04514
6. EPHA2 (Ephrin type-A receptor 2): listed by NicheNet v1; predicted
7. EPHA7 (Ephrin type-A receptor 7): listed by NicheNet v1; predicted
8. EPHB4 (Ephrin type-B receptor 4): listed by NicheNet v1; predicted
9. FZD5 (Frizzled-5): listed by NicheNet v1; predicted
10. FZD6 (Frizzled-6): listed by NicheNet v1; predicted
11. INSR (Insulin receptor): listed by NicheNet v1; predicted
12. LRP2 (Low-density lipoprotein receptor-related protein 2): listed by NicheNet v1; predicted
13. LRP6 (Low-density lipoprotein receptor-related protein 6): listed by NicheNet v1; predicted
14. LRP8 (Low-density lipoprotein receptor-related protein 8): listed by NicheNet v1; predicted
15. ROR2 (Tyrosine-protein kinase transmembrane receptor ROR2): listed by NicheNet v1; predicted
16. UNC5C (Netrin receptor UNC5C): listed by NicheNet v1; predicted